MNXR204132: reaction in the MetaNetX namespace

Reaction: adenosyl-cobyric acid (MNXM1560920) + (R)-1-aminopropan-2-yl phosphate (MNXM1697) + H(+) (MNXM1) + ATP (MNXM3) = Adenosyl cobinamide phosphate (MNXM1560922) + ADP (MNXM40333) + phosphate (MNXM9)
Mass and charge balanced.
Compounds:
- adenosyl-cobyric acid (MNXM1560920; vmhM:adcobhex), C55H76CoN15O11, charge 0, SMILES CC1=C2N3[C@H]([C@H](CC(N)=O)[C@@]2(C)CCC(=O)[O-])[C@]2(C)[N+]4=C(C(C)=C5[N+]6=C(C=C7[N+](=C1[C@@H](CCC(N)=O)C7(C)C)[Co-2]364C[C@H]1O[C@@H](N3C=NC4=C3N=CN=C4N)[C@H](O)[C@@H]1O)[C@@H](CCC(N)=O)[C@]5(C)CC(N)=O)[C@@H](CCC(N)=O)[C@]2(C)CC(N)=O
- (R)-1-aminopropan-2-yl phosphate (MNXM1697; chebi:58563), C3H9NO4P, charge -1, SMILES C[C@H](C[NH3+])OP(=O)([O-])[O-]
- H(+) (MNXM1; mnx:PROTON), H, charge 1, SMILES [H+]
- ATP (MNXM3; chebi:30616), C10H12N5O13P3, charge -4, SMILES NC1=NC=NC2=C1N=CN2[C@@H]1O[C@H](COP(=O)([O-])OP(=O)([O-])OP(=O)([O-])[O-])[C@@H](O)[C@H]1O
- Adenosyl cobinamide phosphate (MNXM1560922; vmhM:adocbip), C58H85CoN16O14P, charge 1, SMILES [CH2][C@H]1O[C@@H](N2C=NC3=C(N)N=CN=C32)[C@H](O)[C@@H]1O.[Co+2].[H]/N=C(\O)CC[C@@H]1C2=C(C)C3=N[C@H]([C@H](C/C(O)=N\[H])[C@@]3(C)CCC(O)=NC[C@@H](C)OP(=O)(O)O)[C@]3(C)NC(=C(C)C4=NC(=CC(=N2)C1(C)C)[C@@H](CCC([NH-])=O)[C@]4(C)C/C(O)=N/[H])[C@@H](CC/C(O)=N/[H])[C@]3(C)C/C(O)=N/[H]
- ADP (MNXM40333; chebi:456216), C10H12N5O10P2, charge -3, SMILES NC1=NC=NC2=C1N=CN2[C@@H]1O[C@H](COP(=O)([O-])OP(=O)([O-])[O-])[C@@H](O)[C@H]1O
- phosphate (MNXM9; chebi:43474), HO4P, charge -2, SMILES [H]OP(=O)([O-])[O-]

The same reaction in each source database:
- VMH ADCPS2: ATP + adenosyl-cobyric acid + D-1-Aminopropan-2-ol O-phosphate => h + ADP + hydrogenphosphate + Adenosyl cobinamide phosphate
